EC 5.1.3.33: 2-epi-5-epi-valiolone epimerase (BRENDA)
Reaction: 2-epi-5-epi-valiolone = 5-epi-valiolone
Class: Isomerases > Racemases and epimerases > Acting on carbohydrates and derivatives
Synonyms: CetB, EVE
MetaCyc pathways: validamycin biosynthesis

Protein:
- cetB (A1YPR3); Actinomyces sp., Actinomyces sp. Lu 9419 [Wu 2009]

Reaction and mechanism:
- 2-epi-5-epi-valiolone = 5-epi-valiolone (proposed reaction mechanism); Actinomyces sp. [Wu 2009]

Natural substrates and products:
- 2-epi-5-epi-valiolone -> 5-epi-valiolone (the enzyme is involved in the biosynthesis of cetoniacytone A); Actinomyces sp., Actinomyces sp. Lu 9419 [Wu 2009]

Substrates and products:
- 2-epi-5-epi-valiolone -> 5-epi-valiolone (no activity with 1L-epi-2-inosose, D-(+)-gluconic acid delta-lactone, D-mannose, shikimic acid, dehydroshikimic acid, and aminodehydroshikimic acid); Actinomyces sp., Actinomyces sp. Lu 9419 [Wu 2009]

Metals and ions:
- each monomer contains two beta,alpha,beta,beta,beta scaffolds that form a metal binding site with two histidine and two glutamic acid residues; Actinomyces sp. [Wu 2009]
- Co2+ (can effectively rescue the activity of H99G mutant enzyme from which the metal ion has been removed with 1,10-phenanthroline); Actinomyces sp. [Wu 2009]
- Ni2+ (can effectively rescue the activity of H99G mutant enzyme from which the metal ion has been removed with 1,10-phenanthroline); Actinomyces sp. [Wu 2009]

Function:
- physiological function (the enzyme is involved in the biosynthesis of cetoniacytone A); Actinomyces sp. [Wu 2009]

Variants:
- E151G (in the absence of 1,10-phenanthroline, the activity of the single mutant variant is similar to that of the wild type); Actinomyces sp. [Wu 2009]
- E76G (in the absence of 1,10-phenanthroline, the activity of the single mutant variant is similar to that of the wild type); Actinomyces sp. [Wu 2009]
- E76G/E151G (inactive mutant enzyme); Actinomyces sp. [Wu 2009]
- E76G/H99G (inactive mutant enzyme); Actinomyces sp. [Wu 2009]
- H14G (in the absence of 1,10-phenanthroline, the activity of the single mutant variant is similar to that of the wild type); Actinomyces sp. [Wu 2009]
- H14G/E151G (inactive mutant enzyme); Actinomyces sp. [Wu 2009]
- H14G/E76G (inactive mutant enzyme); Actinomyces sp. [Wu 2009]
- H14G/H99G (inactive mutant enzyme); Actinomyces sp. [Wu 2009]
- H99G (in the absence of 1,10-phenanthroline, the activity of the single mutant variant is similar to that of the wild type); Actinomyces sp. [Wu 2009]
- H99G/E151G (inactive mutant enzyme); Actinomyces sp. [Wu 2009]

Subunits:
- homodimer (2 * 24000, polyhistidine-tagged protein, SDS-PAGE); Actinomyces sp. [Wu 2009]

Molecular weight:
- 24000 Da (2 * 24000, polyhistidine-tagged protein, SDS-PAGE); Actinomyces sp. [Wu 2009]
- 48000 Da (polyhistidine-tagged protein, gel filtration, nondenaturing-PAGE); Actinomyces sp. [Wu 2009]

pH optimum:
- 7.5 (assay at); Actinomyces sp. [Wu 2009]

Temperature optimum:
- 30 °C (assay at); Actinomyces sp. [Wu 2009]

Cloning:
- overexpression in Escherichia coli BL21(DE3)pLysS; Actinomyces sp. [Wu 2009]

Names used:
- CetB; Actinomyces sp. [Wu 2009]
- EVE; Actinomyces sp. [Wu 2009]

References:
[Wu 2009] Wu, X.; Flatt, P.M.; Xu, H.; Mahmud, T. Biosynthetic gene cluster of cetoniacytone A, an unusual aminocyclitol from the endosymbiotic bacterium Actinomyces sp. Lu 9419 (2009), Chembiochem, 10, 304-314.